A biochemical reaction

Equation:
Aldophosphamide + Glutathione <=> 4-Glutathionyl cyclophosphamide + H2O

Compounds:
* H2O (C00001, H2O)
* Glutathione (C00051, C10H17N3O6S)
* Aldophosphamide (C07645, C7H15Cl2N2O3P)
* 4-Glutathionyl cyclophosphamide (C11583, C17H30Cl2N5O8PS)

Substrate-product pairs:
* Glutathione / 4-Glutathionyl cyclophosphamide (RC01704)
* Aldophosphamide / 4-Glutathionyl cyclophosphamide (RC02243)

Pathways:
* Drug metabolism - cytochrome P450 (map00982)

The reaction described above: 4-glutathionyl cyclophosphamide hydrolase
KEGG reaction R08280

Enzymes:
* glutathione transferase (EC 2.5.1.18)

Orthologs:
* glutathione S-transferase (GST, gst, K00799): human GSTO2, GSTA5, GSTT4, GSTA1, GSTA2, GSTA3, GSTA4, GSTM1, GSTM2, GSTM3, GSTM4, GSTM5, GSTP1, GSTT1, GSTT2, MGST1, MGST2, MGST3, GSTT2B, GSTO1; budding yeast GTT1, URE2; Arabidopsis GSTF7, GSTF6, GSTF5, GSTF4, GSTU18, ERD9, GSTU24, GSTU25, GSTU26, GSTU13, GSTU14, GSTF14, GSTU28, GSTU15, GSTU16, AT1G65820, GSTU12, GSTU11, GSTU10, GSTU23, GSTU22, GSTU21, GSTU20, GSTU19, GSTF3, GSTU7, GSTU6, GSTU5, GSTU4, GSTU3, GSTU2, GSTU1, GSTF9, GSTF10, GSTF8, GSTF11, GSTU8, GSTU27, GSTL2, ATGSTF13, GSTF2, GSTL1, GSTL3, GSTF12, GSTT1, GSTT3, GSTT2, GSTU9; E. coli gstB, gstA, yfcF
* prostaglandin-H2 D-isomerase / glutathione transferase (HPGDS, K04097): human HPGDS
* glutathione S-transferase kappa 1 (GSTK1, K13299): human GSTK1
* glutathione S-transferase P (GSTP, K23790): human GSTP1

Comment:
* glutathione S-transferase
